Insulin signaling pathway
The insulin signaling pathway is dysregulated in cumulus cells from obese, infertile women with polycystic ovarian syndrome with an absence of clinical insulin resistance. Mauricio B. Chehin, et al. Ther Adv Reprod Health. 2020 Jan-Dec;14:2633494120906866. PMC7303777, Figure 2

Insulin signaling pathway. The DE genes with FC higher than 3 are highlighted as perturbations in the pathway (FC is ⩾3 and p ⩽ 0.05). DE, differentially expressed; FC, fold change.

Possible Homo sapiens genes, matched automatically to the figure's text: FAS, FOXO1, SDHA, INSR, PDK1, PDK2, INS, TSC2, TSC1, RHEB, BAD, MTOR, EIF4E, GRB2, ELK1
